beta-D-Glucoside
KEGG compound C00963

## Properties
* Formula: C6H11O6R

## Reactions
* UDP-glucose + ROH <=> UDP + beta-D-Glucoside (R03526, EC 2.4.1.35)
* beta-D-Glucoside + H2O <=> D-Glucose + ROH (R03527, EC 3.2.1.21)

## Pathways
* Starch and sucrose metabolism (map00500)
* Metabolic pathways (map01100)

## Cross-references
* PubChem: 4214
* ChEBI: 22798
